Reaction catalysed:
- cytidine(1402) in 16S rRNA + S-adenosyl-L-methionine = N(4)-methylcytidine(1402) in 16S rRNA + S-adenosyl-L-homocysteine + H(+)
Rhea reactions: cytidine(1402) in 16S rRNA + S-adenosyl-L-methionine = N(4)-methylcytidine(1402) in 16S rRNA + S-adenosyl-L-homocysteine + H(+) (RHEA:42928)

- Ligilactobacillus salivarius (strain UCC118) (Lactobacillus salivarius): rsmH (Q1WT95)
- Limosilactobacillus fermentum (strain NBRC 3956 / LMG 18251) (Lactobacillus fermentum): rsmH (B2GB73)
- Limosilactobacillus reuteri (strain DSM 20016) (Lactobacillus reuteri): rsmH (A5VJ28)
- Limosilactobacillus reuteri subsp. reuteri (strain JCM 1112) (Lactobacillus reuteri): rsmH (B2G6K1)
- Listeria innocua serovar 6a (strain ATCC BAA-680 / CLIP 11262): rsmH (Q929X6)
- Listeria monocytogenes serotype 4a (strain HCC23): rsmH (B8DH88)
- Listeria monocytogenes serotype 4b (strain CLIP80459): rsmH (C1KWZ4)
- Listeria monocytogenes serotype 4b (strain F2365): rsmH (Q71XX2)
- Listeria monocytogenes serovar 1/2a (strain ATCC BAA-679 / EGD-e): rsmH (Q8Y5L7)
- Listeria welshimeri serovar 6b (strain ATCC 35897 / DSM 20650 / CCUG 15529 / CIP 8149 / NCTC 11857 / SLCC 5334 / V8): rsmH (A0AKE1)
- Lysinibacillus sphaericus (strain C3-41): rsmH (B1HPY0)
- Macrococcoides caseolyticum (strain JCSC5402) (Macrococcus caseolyticus): rsmH (B9EB47)
- Magnetococcus marinus (strain ATCC BAA-1437 / JCM 17883 / MC-1): rsmH (A0L5N9)
- Malacoplasma penetrans (strain HF-2) (Mycoplasma penetrans): rsmH (Q8EW81)
- Mannheimia succiniciproducens (strain KCTC 0769BP / MBEL55E): rsmH (Q65RX8)
- Maricaulis maris (strain MCS10) (Caulobacter maris): rsmH (Q0AMV9)
- Maridesulfovibrio salexigens (strain ATCC 14822 / DSM 2638 / NCIMB 8403 / VKM B-1763) (Desulfovibrio salexigens): rsmH (C6BYH4)
- Marinobacter nauticus (strain ATCC 700491 / DSM 11845 / VT8) (Marinobacter aquaeolei): rsmH (A1U3G6)
- Marinomonas sp. (strain MWYL1): rsmH (A6VYK6)
- Mesomycoplasma conjunctivae (strain ATCC 25834 / NCTC 10147 / HRC/581) (Mycoplasma conjunctivae): rsmH (C5J697)
- Mesomycoplasma hyopneumoniae (strain 232) (Mycoplasma hyopneumoniae): rsmH (Q600P9)
- Mesomycoplasma hyopneumoniae (strain 7448) (Mycoplasma hyopneumoniae): rsmH (Q4A7X8)
- Mesomycoplasma hyopneumoniae (strain J / ATCC 25934 / NCTC 10110) (Mycoplasma hyopneumoniae): rsmH (Q4A9T0)
- Mesoplasma florum (strain ATCC 33453 / NBRC 100688 / NCTC 11704 / L1) (Acholeplasma florum): rsmH (Q6F170)
- Mesorhizobium japonicum (strain LMG 29417 / CECT 9101 / MAFF 303099) (Mesorhizobium loti (strain MAFF 303099)): rsmH (Q98KA5)
- Metamycoplasma arthritidis (strain 158L3-1) (Mycoplasma arthritidis): rsmH (B3PMB4)
- Methylacidiphilum infernorum (isolate V4) (Methylokorus infernorum (strain V4)): rsmH (B3DVX0)
- Methylibium petroleiphilum (strain ATCC BAA-1232 / LMG 22953 / PM1): rsmH (A2SCX7)
- Methylobacillus flagellatus (strain ATCC 51484 / DSM 6875 / VKM B-1610 / KT): rsmH (Q1GYZ3)
- Methylobacterium nodulans (strain LMG 21967 / CNCM I-2342 / ORS 2060): rsmH (B8IMX2)
- Methylobacterium radiotolerans (strain ATCC 27329 / DSM 1819 / JCM 2831 / NBRC 15690 / NCIMB 10815 / 0-1): rsmH (B1LYT9)
- Methylobacterium sp. (strain 4-46): rsmH (B0UFI0)
- Methylocella silvestris (strain DSM 15510 / CIP 108128 / LMG 27833 / NCIMB 13906 / BL2): rsmH (B8ETL4)
- Methylococcus capsulatus (strain ATCC 33009 / NCIMB 11132 / Bath): rsmH (Q604V0)
- Methylorubrum extorquens (strain ATCC 14718 / DSM 1338 / JCM 2805 / NCIMB 9133 / AM1) (Methylobacterium extorquens): rsmH (C5ATZ5)
- Methylorubrum extorquens (strain CM4 / NCIMB 13688) (Methylobacterium extorquens): rsmH (B7KU77)
- Methylorubrum extorquens (strain PA1) (Methylobacterium extorquens): rsmH (A9VW37)
- Methylorubrum populi (strain ATCC BAA-705 / NCIMB 13946 / BJ001) (Methylobacterium populi): rsmH (B1Z8U3)
- Micrococcus luteus (strain ATCC 4698 / DSM 20030 / JCM 1464 / CCM 169 / CCUG 5858 / IAM 1056 / NBRC 3333 / NCIMB 9278 / NCTC 2665 / VKM Ac-2230) (Micrococcus lysodeikticus): rsmH (C5CA38)
- Microcystis aeruginosa (strain NIES-843 / IAM M-2473): rsmH (B0JKS7)
- Moorella thermoacetica (strain ATCC 39073 / JCM 9320): rsmH (Q2RK87)
- Musicola paradisiaca (strain Ech703) (Dickeya paradisiaca) (Dickeya dadantii): rsmH (C6C9K0)
- Mycobacterium avium (strain 104): rsmH (A0QF44)
- Mycobacterium bovis (strain ATCC BAA-935 / AF2122/97): rsmH (P65430)
- Mycobacterium bovis (strain BCG / Pasteur 1173P2): rsmH (A1KKK8)
- Mycobacterium bovis (strain BCG / Tokyo 172 / ATCC 35737 / TMC 1019): rsmH (C1AQ81)
- Mycobacterium leprae (strain Br4923): rsmH (B8ZQP2)
- Mycobacterium leprae (strain TN): rsmH (O69560)
- Mycobacterium marinum (strain ATCC BAA-535 / M): rsmH (B2HGS5)
- Mycobacterium sp. (strain JLS): rsmH (A3Q1M6)
- Mycobacterium sp. (strain KMS): rsmH (A1UI62)
- Mycobacterium sp. (strain MCS): rsmH (Q1B6W3)
- Mycobacterium tuberculosis (strain ATCC 25177 / H37Ra): rsmH (A5U4J2)
- Mycobacterium tuberculosis (strain ATCC 25618 / H37Rv): rsmH (P9WJP1)
- Mycobacterium tuberculosis (strain CDC 1551 / Oshkosh): rsmH (P9WJP0)
- Mycobacterium ulcerans (strain Agy99): rsmH (A0PTJ6)
- Mycobacteroides abscessus (strain ATCC 19977 / DSM 44196 / CCUG 20993 / CIP 104536 / JCM 13569 / NCTC 13031 / TMC 1543 / L948) (Mycobacterium abscessus): rsmH (B1MP29)
- Mycolicibacterium gilvum (strain PYR-GCK) (Mycobacterium gilvum (strain PYR-GCK)): rsmH (A4TBF6)
- Mycolicibacterium paratuberculosis (strain ATCC BAA-968 / K-10) (Mycobacterium paratuberculosis): rsmH (P62474)
- Mycolicibacterium smegmatis (strain ATCC 700084 / mc(2)155) (Mycobacterium smegmatis): rsmH (A0R024)
- Mycolicibacterium vanbaalenii (strain DSM 7251 / JCM 13017 / BCRC 16820 / KCTC 9966 / NRRL B-24157 / PYR-1) (Mycobacterium vanbaalenii): rsmH (A1TAX6)
- Mycoplasma capricolum subsp. capricolum (strain California kid / ATCC 27343 / NCTC 10154): rsmH (Q2SS95)
- Mycoplasma mobile (strain ATCC 43663 / 163K / NCTC 11711) (Mesomycoplasma mobile): rsmH (Q6KHR2)
- Mycoplasma mycoides subsp. mycoides SC (strain CCUG 32753 / NCTC 10114 / PG1): rsmH (P62473)
- Mycoplasmoides gallisepticum (strain R(low / passage 15 / clone 2)) (Mycoplasma gallisepticum): rsmH (Q7NB79)
- Mycoplasmoides genitalium (strain ATCC 33530 / DSM 19775 / NCTC 10195 / G37) (Mycoplasma genitalium): rsmH (P47464)
- Mycoplasmoides pneumoniae (strain ATCC 29342 / M129 / Subtype 1) (Mycoplasma pneumoniae): rsmH (P75466)
- Mycoplasmopsis agalactiae (strain NCTC 10123 / CIP 59.7 / PG2) (Mycoplasma agalactiae): rsmH (A5IYG2)
- Mycoplasmopsis pulmonis (strain UAB CTIP) (Mycoplasma pulmonis): rsmH (Q98Q75)
- Mycoplasmopsis synoviae (strain 53) (Mycoplasma synoviae): rsmH (Q4A667)
- Myxococcus xanthus (strain DK1622): rsmH (Q1D0S2)
- Natranaerobius thermophilus (strain ATCC BAA-1301 / DSM 18059 / JW/NM-WN-LF): rsmH (B2A2G4)
- Nautilia profundicola (strain ATCC BAA-1463 / DSM 18972 / AmH): rsmH (B9L9G3)
- Neisseria gonorrhoeae (strain ATCC 700825 / FA 1090): rsmH (Q5F6K7)
- Neisseria gonorrhoeae (strain NCCP11945): rsmH (B4RQD7)
- Neisseria meningitidis serogroup A / serotype 4A (strain DSM 15465 / Z2491): rsmH (Q9JSY9)
- Neisseria meningitidis serogroup B (strain ATCC BAA-335 / MC58): rsmH (Q9K0Z0)
- Neisseria meningitidis serogroup C (strain 053442): rsmH (A9M2I4)
- Neisseria meningitidis serogroup C / serotype 2a (strain ATCC 700532 / DSM 15464 / FAM18): rsmH (A1KVM4)
- Nitratidesulfovibrio vulgaris (strain ATCC 29579 / DSM 644 / CCUG 34227 / NCIMB 8303 / VKM B-1760 / Hildenborough) (Desulfovibrio vulgaris): rsmH (P62470)
- Nitratidesulfovibrio vulgaris (strain DP4) (Desulfovibrio vulgaris): rsmH (A1VBE0)
- Nitratidesulfovibrio vulgaris (strain DSM 19637 / Miyazaki F) (Desulfovibrio vulgaris): rsmH (B8DP86)
- Nitratiruptor sp. (strain SB155-2): rsmH (A6Q3T0)
- Nitrobacter hamburgensis (strain DSM 10229 / NCIMB 13809 / X14): rsmH (Q1QNV1)
- Nitrobacter winogradskyi (strain ATCC 25391 / DSM 10237 / CIP 104748 / NCIMB 11846 / Nb-255): rsmH (Q3STT6)
- Nitrosococcus oceani (strain ATCC 19707 / BCRC 17464 / JCM 30415 / NCIMB 11848 / C-107): rsmH (Q3J781)
- Nitrosomonas europaea (strain ATCC 19718 / CIP 103999 / KCTC 2705 / NBRC 14298): rsmH (Q82VT1)
- Nitrosomonas eutropha (strain DSM 101675 / C91 / Nm57): rsmH (Q0AJD3)
- Nitrosospira multiformis (strain ATCC 25196 / NCIMB 11849 / C 71): rsmH (Q2Y630)
- Nocardia farcinica (strain IFM 10152): rsmH (Q5YYY7)
- Nocardioides sp. (strain ATCC BAA-499 / JS614): rsmH (A1SL88)
- Nostoc punctiforme (strain ATCC 29133 / PCC 73102): rsmH (B2J183)
- Nostoc sp. (strain PCC 7120 / SAG 25.82 / UTEX 2576): rsmH (Q8YRT9)
- Novosphingobium aromaticivorans (strain ATCC 700278 / DSM 12444 / CCUG 56034 / CIP 105152 / NBRC 16084 / F199): rsmH (Q2G9A3)
- Oceanobacillus iheyensis (strain DSM 14371 / CIP 107618 / JCM 11309 / KCTC 3954 / HTE831): rsmH (Q8ER53)
- Oenococcus oeni (strain ATCC BAA-331 / PSU-1): rsmH (Q04ES5)
- Oleidesulfovibrio alaskensis (strain ATCC BAA-1058 / DSM 17464 / G20) (Desulfovibrio alaskensis): rsmH (Q313R1)
- Onion yellows phytoplasma (strain OY-M): rsmH (P60397)
- Opitutus terrae (strain DSM 11246 / JCM 15787 / PB90-1): rsmH (B1ZU25)
- Orientia tsutsugamushi (strain Boryong) (Rickettsia tsutsugamushi): rsmH (A5CD85)
- Orientia tsutsugamushi (strain Ikeda) (Rickettsia tsutsugamushi): rsmH (B3CVD8)
- Paenarthrobacter aurescens (strain TC1): rsmH (A1R5F0)
- Paenibacillus sp. (strain JDR-2): rsmH (C6D563)
- Parabacteroides distasonis (strain ATCC 8503 / DSM 20701 / CIP 104284 / JCM 5825 / NCTC 11152): rsmH (A6LEV0)
- Paraburkholderia phymatum (strain DSM 17167 / CIP 108236 / LMG 21445 / STM815) (Burkholderia phymatum): rsmH (B2JHG8)
- Paraburkholderia phytofirmans (strain DSM 17436 / LMG 22146 / PsJN) (Burkholderia phytofirmans): rsmH (B2SYY3)
- Paraburkholderia xenovorans (strain LB400): rsmH (Q13TY4)
- Paracidovorax citrulli (strain AAC00-1) (Acidovorax citrulli): rsmH (A1TKC3)
- Paracoccus denitrificans (strain Pd 1222): rsmH (A1AZK1)
- Parafrankia sp. (strain EAN1pec): rsmH (A8KZA9)
- Paramagnetospirillum magneticum (strain ATCC 700264 / AMB-1) (Magnetospirillum magneticum): rsmH (Q2W0I1)
- Parasynechococcus marenigrum (strain WH8102): rsmH (Q7U3X9)
- Parvibaculum lavamentivorans (strain DS-1 / DSM 13023 / NCIMB 13966): rsmH (A7HVT9)
- Pasteurella multocida (strain Pm70): rsmH (Q9CPB4)
- Pectobacterium atrosepticum (strain SCRI 1043 / ATCC BAA-672) (Erwinia carotovora subsp. atroseptica): rsmH (Q6D0H5)
- Pectobacterium carotovorum subsp. carotovorum (strain PC1): rsmH (C6DEV1)
- Pediococcus pentosaceus (strain ATCC 25745 / CCUG 21536 / LMG 10740 / 183-1w): rsmH (Q03EX7)
- Pelagibacter ubique (strain HTCC1062): rsmH (Q4FPN5)
- Pelobacter propionicus (strain DSM 2379 / NBRC 103807 / OttBd1): rsmH (A1AU69)
- Pelodictyon phaeoclathratiforme (strain DSM 5477 / BU-1): rsmH (B4SHF1)
- Pelotomaculum thermopropionicum (strain DSM 13744 / JCM 10971 / SI): rsmH (A5D113)
- Persephonella marina (strain DSM 14350 / EX-H1): rsmH (C0QP68)
- Petrotoga mobilis (strain DSM 10674 / SJ95): rsmH (A9BHH9)
- Phenylobacterium zucineum (strain HLK1): rsmH (B4RFS8)
- Phocaeicola vulgatus (strain ATCC 8482 / DSM 1447 / JCM 5826 / CCUG 4940 / NBRC 14291 / NCTC 11154) (Bacteroides vulgatus): rsmH (A6L078)
- Photobacterium profundum (strain SS9): rsmH (P62475)
- Photorhabdus laumondii subsp. laumondii (strain DSM 15139 / CIP 105565 / TT01) (Photorhabdus luminescens subsp. laumondii): rsmH (Q7N139)
- Phytoplasma australiense: rsmH (B1V910)
- Phytoplasma mali (strain AT): rsmH (B3R0Q2)
- Picosynechococcus sp. (strain ATCC 27264 / PCC 7002 / PR-6) (Agmenellum quadruplicatum): rsmH (B1XP73)
- Polaromonas naphthalenivorans (strain CJ2): rsmH (A1VSU4)
- Polaromonas sp. (strain JS666 / ATCC BAA-500): rsmH (Q12EM3)
- Polynucleobacter asymbioticus (strain DSM 18221 / CIP 109841 / QLW-P1DMWA-1) (Polynucleobacter necessarius subsp. asymbioticus): rsmH (A4SV66)
- Polynucleobacter necessarius subsp. necessarius (strain STIR1): rsmH (B1XT01)
- Porphyromonas gingivalis (strain ATCC 33277 / DSM 20709 / CIP 103683 / JCM 12257 / NCTC 11834 / 2561): rsmH (B2RIE4)
- Porphyromonas gingivalis (strain ATCC BAA-308 / W83): rsmH (Q7MWN0)
- Prochlorococcus marinus (strain AS9601): rsmH (A2BNW6)
- Prochlorococcus marinus (strain MIT 9211): rsmH (A9BD32)
- Prochlorococcus marinus (strain MIT 9215): rsmH (A8G2H7)
- Prochlorococcus marinus (strain MIT 9301): rsmH (A3PAN9)
- Prochlorococcus marinus (strain MIT 9303): rsmH (A2CD93)
- Prochlorococcus marinus (strain MIT 9312): rsmH (Q31D10)
- Prochlorococcus marinus (strain MIT 9313): rsmH (Q7V4B2)
- Prochlorococcus marinus (strain MIT 9515): rsmH (A2BUE8)
- Prochlorococcus marinus (strain NATL1A): rsmH (A2C000)
- Prochlorococcus marinus (strain NATL2A): rsmH (Q46HK1)
- Prochlorococcus marinus (strain SARG / CCMP1375 / SS120): rsmH (Q7VE18)
- Prochlorococcus marinus subsp. pastoris (strain CCMP1986 / NIES-2087 / MED4): rsmH (Q7V3B1)
- Prosthecochloris aestuarii (strain DSM 271 / SK 413): rsmH (B4S6R7)
- Proteus mirabilis (strain HI4320): rsmH (B4F119)
- Protochlamydia amoebophila (strain UWE25): rsmH (Q6MEG4)
- Pseudarthrobacter chlorophenolicus (strain ATCC 700700 / DSM 12829 / CIP 107037 / JCM 12360 / KCTC 9906 / NCIMB 13794 / A6) (Arthrobacter chlorophenolicus): rsmH (B8HGW2)
- Pseudoalteromonas atlantica (strain T6c / ATCC BAA-1087): rsmH (Q15Q09)
- Pseudoalteromonas translucida (strain TAC 125): rsmH (Q3IFZ6)
- Pseudomonas aeruginosa (strain ATCC 15692 / DSM 22644 / CIP 104116 / JCM 14847 / LMG 12228 / 1C / PRS 101 / PAO1): rsmH (Q9HVZ5)
- Pseudomonas aeruginosa (strain LESB58): rsmH (B7UZJ8)
- Pseudomonas aeruginosa (strain UCBPP-PA14): rsmH (Q02H20)
- Pseudomonas entomophila (strain DSM 28517 / CCUG 61470 / CECT 7985 / L48): rsmH (Q1I5B0)
- Pseudomonas fluorescens (strain ATCC BAA-477 / NRRL B-23932 / Pf-5): rsmH (Q4K6I5)
- Pseudomonas fluorescens (strain Pf0-1): rsmH (Q3K736)
- Pseudomonas fluorescens (strain SBW25): rsmH (C3KCS2)
- Pseudomonas paraeruginosa (strain DSM 24068 / PA7) (Pseudomonas aeruginosa (strain PA7)): rsmH (A6VB93)
- Pseudomonas putida (strain ATCC 47054 / DSM 6125 / CFBP 8728 / NCIMB 11950 / KT2440): rsmH (Q88N84)
- Pseudomonas putida (strain ATCC 700007 / DSM 6899 / JCM 31910 / BCRC 17059 / LMG 24140 / F1): rsmH (A5W8Q8)
- Pseudomonas putida (strain GB-1): rsmH (B0KFT4)
- Pseudomonas putida (strain W619): rsmH (B1J1Y2)
- Pseudomonas savastanoi pv. phaseolicola (strain 1448A / Race 6) (Pseudomonas syringae pv. phaseolicola (strain 1448A / Race 6)): rsmH (Q48EF0)
- Pseudomonas syringae pv. syringae (strain B728a): rsmH (Q4ZNY2)
- Pseudomonas syringae pv. tomato (strain ATCC BAA-871 / DC3000): rsmH (Q87WX7)
- Pseudothermotoga lettingae (strain ATCC BAA-301 / DSM 14385 / NBRC 107922 / TMO) (Thermotoga lettingae): rsmH (A8F758)
- Psychrobacter arcticus (strain DSM 17307 / VKM B-2377 / 273-4): rsmH (Q4FQ05)
- Psychrobacter cryohalolentis (strain ATCC BAA-1226 / DSM 17306 / VKM B-2378 / K5): rsmH (Q1Q846)
- Psychrobacter sp. (strain PRwf-1): rsmH (A5WBQ1)
- Psychromonas ingrahamii (strain DSM 17664 / CCUG 51855 / 37): rsmH (A1SU11)
- Ralstonia nicotianae (strain ATCC BAA-1114 / GMI1000) (Ralstonia solanacearum): rsmH (Q8XVH9)
- Ralstonia pickettii (strain 12D): rsmH (C6BEJ1)
- Ralstonia pickettii (strain 12J): rsmH (B2UCY5)
- Renibacterium salmoninarum (strain ATCC 33209 / DSM 20767 / JCM 11484 / NBRC 15589 / NCIMB 2235): rsmH (A9WRE6)
- Rhizobium etli (strain ATCC 51251 / DSM 11541 / JCM 21823 / NBRC 15573 / CFN 42): rsmH (Q2K6B3)
- Rhizobium etli (strain CIAT 652): rsmH (B3PTW8)
- Rhizobium johnstonii (strain DSM 114642 / LMG 32736 / 3841) (Rhizobium leguminosarum bv. viciae): rsmH (Q1ME25)
- Rhizobium leguminosarum bv. trifolii (strain WSM1325): rsmH (C6ARU7)
- Rhizobium leguminosarum bv. trifolii (strain WSM2304): rsmH (B5ZWK2)
- Rhizobium meliloti (strain 1021) (Ensifer meliloti) (Sinorhizobium meliloti): rsmH (Q92NL4)
- Rhizobium rhizogenes (strain K84 / ATCC BAA-868) (Agrobacterium radiobacter): rsmH (B9JH59)
- Rhizorhabdus wittichii (strain DSM 6014 / CCUG 31198 / JCM 15750 / NBRC 105917 / EY 4224 / RW1) (Sphingomonas wittichii): rsmH (A5VDD4)
- Rhodococcus erythropolis (strain PR4 / NBRC 100887): rsmH (C1A0Y3)
- Rhodococcus jostii (strain RHA1): rsmH (Q0SHR3)
- Rhodococcus opacus (strain B4): rsmH (C1AU63)
- Rhodopirellula baltica (strain DSM 10527 / NCIMB 13988 / SH1): rsmH (Q7UFX8)
- Rhodopseudomonas palustris (strain ATCC BAA-98 / CGA009): rsmH (P60398)
- Rhodopseudomonas palustris (strain BisA53): rsmH (Q07PU1)
- Rhodopseudomonas palustris (strain BisB18): rsmH (Q216E6)
- Rhodopseudomonas palustris (strain BisB5): rsmH (Q133W3)
- Rhodopseudomonas palustris (strain HaA2): rsmH (Q2IYL6)
- Rhodopseudomonas palustris (strain TIE-1): rsmH (B3QFN9)
- Rhodospirillum centenum (strain ATCC 51521 / SW): rsmH (B6IRH0)
- Rhodospirillum rubrum (strain ATCC 11170 / ATH 1.1.1 / DSM 467 / LMG 4362 / NCIMB 8255 / S1): rsmH (Q2RVT6)
- Rickettsia africae (strain ESF-5): rsmH (C3PNZ9)
- Rickettsia akari (strain Hartford): rsmH (A8GP28)
- Rickettsia bellii (strain OSU 85-389): rsmH (A8GVV6)
- Rickettsia bellii (strain RML369-C): rsmH (Q1RJ43)
- Rickettsia canadensis (strain McKiel): rsmH (A8EYC5)
- Rickettsia conorii (strain ATCC VR-613 / Malish 7): rsmH (Q92HB4)
- Rickettsia felis (strain ATCC VR-1525 / URRWXCal2) (Rickettsia azadi): rsmH (Q4UL18)
- Rickettsia massiliae (strain Mtu5): rsmH (A8F247)
- Rickettsia peacockii (strain Rustic): rsmH (C4K1M0)
- Rickettsia prowazekii (strain Madrid E): rsmH (Q9ZCY2)
- Rickettsia rickettsii (strain Iowa): rsmH (B0BYA0)
- Rickettsia rickettsii (strain Sheila Smith): rsmH (A8GSS6)
- Rickettsia typhi (strain ATCC VR-144 / Wilmington): rsmH (Q68WG7)
- Rippkaea orientalis (strain PCC 8801 / RF-1) (Cyanothece sp. (strain PCC 8801)): rsmH (B7K639)
- Roseiflexus castenholzii (strain DSM 13941 / HLO8): rsmH (A7NIA2)
- Roseiflexus sp. (strain RS-1): rsmH (A5UZS9)
- Roseobacter denitrificans (strain ATCC 33942 / OCh 114) (Erythrobacter sp. (strain OCh 114)) (Roseobacter denitrificans): rsmH (Q163I0)
- Rubrobacter xylanophilus (strain DSM 9941 / JCM 11954 / NBRC 16129 / PRD-1): rsmH (Q1AVW6)
- Ruegeria pomeroyi (strain ATCC 700808 / DSM 15171 / DSS-3) (Silicibacter pomeroyi): rsmH (Q5LU79)
- Ruegeria sp. (strain TM1040) (Silicibacter sp.): rsmH (Q1GF19)
- Ruminiclostridium cellulolyticum (strain ATCC 35319 / DSM 5812 / JCM 6584 / H10) (Clostridium cellulolyticum): rsmH (B8I6G6)
- Ruthia magnifica subsp. Calyptogena magnifica: rsmH (A1AVX1)
- Saccharophagus degradans (strain 2-40 / ATCC 43961 / DSM 17024): rsmH (Q21MH7)
- Saccharopolyspora erythraea (strain ATCC 11635 / DSM 40517 / JCM 4748 / NBRC 13426 / NCIMB 8594 / NRRL 2338): rsmH (A4FLX5)
- Salinibacter ruber (strain DSM 13855 / M31): rsmH (Q2S535)
- Salinispora arenicola (strain CNS-205): rsmH (A8LX88)
- Salinispora tropica (strain ATCC BAA-916 / DSM 44818 / JCM 13857 / NBRC 105044 / CNB-440): rsmH (A4X9S3)
- Salmonella agona (strain SL483): rsmH (B5F7V6)
- Salmonella arizonae (strain ATCC BAA-731 / CDC346-86 / RSK2980): rsmH (A9MQD1)
- Salmonella choleraesuis (strain SC-B67): rsmH (Q57TD8)
- Salmonella dublin (strain CT_02021853): rsmH (B5FI64)
- Salmonella enteritidis PT4 (strain P125109): rsmH (B5R2L6)
- Salmonella gallinarum (strain 287/91 / NCTC 13346): rsmH (B5RH56)
- Salmonella heidelberg (strain SL476): rsmH (B4TJ79)
- Salmonella newport (strain SL254): rsmH (B4SU42)
- Salmonella paratyphi A (strain AKU_12601): rsmH (B5BLG4)
- Salmonella paratyphi A (strain ATCC 9150 / SARB42): rsmH (Q5PDH4)
- Salmonella paratyphi B (strain ATCC BAA-1250 / SPB7): rsmH (A9MZL1)
- Salmonella paratyphi C (strain RKS4594): rsmH (C0Q5H8)
- Salmonella schwarzengrund (strain CVM19633): rsmH (B4TXH0)
- Salmonella typhi: rsmH (Q8Z9H4)
- Salmonella typhimurium (strain LT2 / SGSC1412 / ATCC 700720): rsmH (Q8ZRU8)
- Serratia proteamaculans (strain 568): rsmH (A8G9R9)
- Shewanella amazonensis (strain ATCC BAA-1098 / SB2B): rsmH (A1S2F1)
- Shewanella baltica (strain OS155 / ATCC BAA-1091): rsmH (A3CZL3)
- Shewanella baltica (strain OS185): rsmH (A6WIC3)
- Shewanella baltica (strain OS195): rsmH (A9KY21)
- Shewanella baltica (strain OS223): rsmH (B8E4L2)
- Shewanella denitrificans (strain OS217 / ATCC BAA-1090 / DSM 15013): rsmH (Q12SD4)
- Shewanella frigidimarina (strain NCIMB 400): rsmH (Q07WH7)
- Shewanella halifaxensis (strain HAW-EB4): rsmH (B0TQM9)
- Shewanella loihica (strain ATCC BAA-1088 / PV-4): rsmH (A3QIM9)
- Shewanella oneidensis (strain ATCC 700550 / JCM 31522 / CIP 106686 / LMG 19005 / NCIMB 14063 / MR-1): rsmH (Q8E9P0)
- Shewanella pealeana (strain ATCC 700345 / ANG-SQ1): rsmH (A8H992)
- Shewanella piezotolerans (strain WP3 / JCM 13877): rsmH (B8CM48)
- Shewanella putrefaciens (strain CN-32 / ATCC BAA-453): rsmH (A4Y2M8)
- Shewanella sediminis (strain HAW-EB3): rsmH (A8FQ92)
- Shewanella sp. (strain ANA-3): rsmH (A0L1Q0)
- Shewanella sp. (strain MR-4): rsmH (Q0HE75)
- Shewanella sp. (strain MR-7): rsmH (Q0HZS4)
- Shewanella sp. (strain W3-18-1): rsmH (A1REY8)
- Shewanella violacea (strain JCM 10179 / CIP 106290 / LMG 19151 / DSS12): rsmH (Q9F1N8)
- Shewanella woodyi (strain ATCC 51908 / MS32): rsmH (B1KKY5)
- Shigella boydii serotype 18 (strain CDC 3083-94 / BS512): rsmH (B2U287)
- Shigella boydii serotype 4 (strain Sb227): rsmH (Q326F3)
- Shigella dysenteriae serotype 1 (strain Sd197): rsmH (Q32K10)
- Shigella flexneri: rsmH (Q83SN7)
- Shigella flexneri serotype 5b (strain 8401): rsmH (Q0T8B5)
- Shigella sonnei (strain Ss046): rsmH (Q3Z5S7)
- Shouchella clausii (strain KSM-K16) (Alkalihalobacillus clausii): rsmH (Q5WFG1)
- Sinorhizobium fredii (strain NBRC 101917 / NGR234): rsmH (C3MEN7)
- Sinorhizobium medicae (strain WSM419) (Ensifer medicae): rsmH (A6UB93)
- Sodalis glossinidius (strain morsitans): rsmH (Q2NVV9)
- Solibacter usitatus (strain Ellin6076): rsmH (Q01Q40)
- Solidesulfovibrio magneticus (strain ATCC 700980 / DSM 13731 / RS-1) (Desulfovibrio magneticus): rsmH (C4XK86)
- Sorangium cellulosum (strain So ce56) (Polyangium cellulosum (strain So ce56)): rsmH (A9FI25)
- Sphingopyxis alaskensis (strain DSM 13593 / LMG 18877 / RB2256) (Sphingomonas alaskensis): rsmH (Q1GRX1)
- Spiroplasma kunkelii: rsmH (P60399)
- Staphylococcus aureus (strain COL): rsmH (Q5HGQ2)
- Staphylococcus aureus (strain JH1): rsmH (A6U0Z9)
- Staphylococcus aureus (strain JH9): rsmH (A5IS65)
- Staphylococcus aureus (strain MRSA252): rsmH (Q6GHQ6)
- Staphylococcus aureus (strain MSSA476): rsmH (Q6GA33)
- Staphylococcus aureus (strain MW2): rsmH (P60394)
- Staphylococcus aureus (strain Mu3 / ATCC 700698): rsmH (A7X1B8)
- Staphylococcus aureus (strain Mu50 / ATCC 700699): rsmH (P60485)
- Staphylococcus aureus (strain N315): rsmH (P60392)
- Staphylococcus aureus (strain NCTC 8325 / PS 47): rsmH (P60393)
- Staphylococcus aureus (strain Newman): rsmH (A6QG79)
- Staphylococcus aureus (strain USA300 / TCH1516): rsmH (A8Z3M0)
- Staphylococcus aureus (strain USA300): rsmH (Q2FHQ8)
- Staphylococcus aureus (strain bovine RF122 / ET3-1): rsmH (Q2YXE3)
- Staphylococcus carnosus (strain TM300): rsmH (B9DPQ9)
- Staphylococcus epidermidis (strain ATCC 12228 / FDA PCI 1200): rsmH (Q8CSX7)
- Staphylococcus epidermidis (strain ATCC 35984 / DSM 28319 / BCRC 17069 / CCUG 31568 / BM 3577 / RP62A): rsmH (Q5HQ13)
- Staphylococcus haemolyticus (strain JCSC1435): rsmH (Q4L5N0)
- Staphylococcus saprophyticus subsp. saprophyticus (strain ATCC 15305 / DSM 20229 / NCIMB 8711 / NCTC 7292 / S-41): rsmH (Q49WW1)
- Stenotrophomonas maltophilia (strain K279a): rsmH (B2FNN0)
- Stenotrophomonas maltophilia (strain R551-3): rsmH (B4SJW8)
- Streptococcus agalactiae serotype III (strain NEM316): rsmH (Q8E782)
- Streptococcus agalactiae serotype Ia (strain ATCC 27591 / A909 / CDC SS700): rsmH (Q3K394)
- Streptococcus agalactiae serotype V (strain ATCC BAA-611 / 2603 V/R): rsmH (Q8E1R8)
- Streptococcus dysgalactiae subsp. equisimilis (strain GGS_124): rsmH (C5WIJ4)
- Streptococcus equi subsp. equi (strain 4047): rsmH (C0M7A8)
- Streptococcus equi subsp. zooepidemicus (strain H70): rsmH (C0MGV8)
- Streptococcus equi subsp. zooepidemicus (strain MGCS10565): rsmH (B4U4K4)
- Streptococcus gordonii (strain Challis / ATCC 35105 / BCRC 15272 / CH1 / DL1 / V288): rsmH (A8AVS9)
- Streptococcus mutans serotype c (strain ATCC 700610 / UA159): rsmH (Q8DVM7)
- Streptococcus pneumoniae (strain 70585): rsmH (C1CBB2)
- Streptococcus pneumoniae (strain ATCC 700669 / Spain 23F-1): rsmH (B8ZL51)
- Streptococcus pneumoniae (strain ATCC BAA-255 / R6): rsmH (P59658)
- Streptococcus pneumoniae (strain CGSP14): rsmH (B2ISQ2)
- Streptococcus pneumoniae (strain Hungary19A-6): rsmH (B1I953)
- Streptococcus pneumoniae (strain JJA): rsmH (C1CCA8)
- Streptococcus pneumoniae (strain P1031): rsmH (C1CIJ8)
- Streptococcus pneumoniae (strain Taiwan19F-14): rsmH (C1CPL0)
- Streptococcus pneumoniae serotype 19F (strain G54): rsmH (B5E6Z2)
- Streptococcus pneumoniae serotype 2 (strain D39 / NCTC 7466): rsmH (Q04MC7)
- Streptococcus pneumoniae serotype 4 (strain ATCC BAA-334 / TIGR4): rsmH (P0CB58)
- Streptococcus pyogenes serotype M1: rsmH (P65431)
- Streptococcus pyogenes serotype M12 (strain MGAS2096): rsmH (Q1JAG5)
- Streptococcus pyogenes serotype M12 (strain MGAS9429): rsmH (Q1JKL7)
- Streptococcus pyogenes serotype M18 (strain MGAS8232): rsmH (P65433)
- Streptococcus pyogenes serotype M2 (strain MGAS10270): rsmH (Q1JFK8)
- Streptococcus pyogenes serotype M28 (strain MGAS6180): rsmH (Q48RZ0)
- Streptococcus pyogenes serotype M3 (strain ATCC BAA-595 / MGAS315): rsmH (P0DC36)
- Streptococcus pyogenes serotype M3 (strain SSI-1): rsmH (P0DC37)
- Streptococcus pyogenes serotype M4 (strain MGAS10750): rsmH (Q1J5F8)
- Streptococcus pyogenes serotype M49 (strain NZ131): rsmH (B5XML3)
- Streptococcus pyogenes serotype M5 (strain Manfredo): rsmH (A2RD40)
- Streptococcus pyogenes serotype M6 (strain ATCC BAA-946 / MGAS10394): rsmH (Q5XAL3)
- Streptococcus sanguinis (strain SK36): rsmH (A3CPZ9)
- Streptococcus suis (strain 05ZYH33): rsmH (A4VX71)
- Streptococcus suis (strain 98HAH33): rsmH (A4W3H4)
- Streptococcus suis (strain BM407): rsmH (C6GW75)
- Streptococcus suis (strain P1/7): rsmH (C5VZR6)
- Streptococcus suis (strain SC84): rsmH (C6GPU1)
- Streptococcus thermophilus (strain ATCC BAA-250 / LMG 18311): rsmH (Q5M2U6)
- Streptococcus thermophilus (strain ATCC BAA-491 / LMD-9): rsmH (Q03J09)
- Streptococcus thermophilus (strain CNRZ 1066): rsmH (Q5LY91)
- Streptococcus uberis (strain ATCC BAA-854 / 0140J): rsmH (B9DV78)
- Streptomyces avermitilis (strain ATCC 31267 / DSM 46492 / JCM 5070 / NBRC 14893 / NCIMB 12804 / NRRL 8165 / MA-4680): rsmH (Q82AE4)
- Streptomyces coelicolor (strain ATCC BAA-471 / A3(2) / M145): rsmH (Q9S2W4)
- Streptomyces griseus subsp. griseus (strain JCM 4626 / CBS 651.72 / NBRC 13350 / KCC S-0626 / ISP 5235): rsmH (B1W0I2)
- Stutzerimonas stutzeri (strain A1501) (Pseudomonas stutzeri): rsmH (A4VIH0)
- Sulfurihydrogenibium azorense (strain DSM 15241 / OCM 825 / Az-Fu1): rsmH (C1DTV7)
- Sulfurihydrogenibium sp. (strain YO3AOP1): rsmH (B2V5J5)
- Sulfurimonas denitrificans (strain ATCC 33889 / DSM 1251) (Thiomicrospira denitrificans (strain ATCC 33889 / DSM 1251)): rsmH (Q30SF5)
- Sulfurovum sp. (strain NBC37-1): rsmH (A6Q7Y2)
- Symbiobacterium thermophilum (strain DSM 24528 / JCM 14929 / IAM 14863 / T): rsmH (Q67Q57)
- Synechococcus elongatus (strain ATCC 33912 / PCC 7942 / FACHB-805) (Anacystis nidulans R2): rsmH (Q31PL4)
- Synechococcus sp. (strain ATCC 27144 / PCC 6301 / SAUG 1402/1) (Anacystis nidulans): rsmH (Q5N4L0)
- Synechococcus sp. (strain CC9311): rsmH (Q0I6T7)
- Synechococcus sp. (strain CC9605): rsmH (Q3AGW9)
- Synechococcus sp. (strain CC9902): rsmH (Q3AW00)
- Synechococcus sp. (strain JA-2-3B'a(2-13)) (Cyanobacteria bacterium Yellowstone B-Prime): rsmH (Q2JLV1)
- Synechococcus sp. (strain JA-3-3Ab) (Cyanobacteria bacterium Yellowstone A-Prime): rsmH (Q2JSF0)
- Synechococcus sp. (strain RCC307): rsmH (A5GWA2)
- Synechococcus sp. (strain WH7803): rsmH (A5GP74)
- Synechocystis sp. (strain ATCC 27184 / PCC 6803 / Kazusa): rsmH (P73460)
- Syntrophobacter fumaroxidans (strain DSM 10017 / MPOB): rsmH (A0LNY2)
- Syntrophotalea carbinolica (strain DSM 2380 / NBRC 103641 / GraBd1) (Pelobacter carbinolicus): rsmH (Q3A2F8)
- Syntrophus aciditrophicus (strain SB): rsmH (Q2LR39)
- Teredinibacter turnerae (strain ATCC 39867 / T7901): rsmH (C5BP42)
- Thermoanaerobacter pseudethanolicus (strain ATCC 33223 / 39E) (Clostridium thermohydrosulfuricum): rsmH (B0K8J9)
- Thermoanaerobacter sp. (strain X514): rsmH (B0K3H8)
- Thermobifida fusca (strain YX): rsmH (Q47QX7)
- Thermodesulfovibrio yellowstonii (strain ATCC 51303 / DSM 11347 / YP87): rsmH (B5YFU3)
- Thermomicrobium roseum (strain ATCC 27502 / DSM 5159 / P-2): rsmH (B9L274)
- Thermosipho africanus (strain TCF52B): rsmH (B7IEL8)
- Thermosipho melanesiensis (strain DSM 12029 / CIP 104789 / BI429): rsmH (A6LNR5)
- Thermosynechococcus vestitus (strain NIES-2133 / IAM M-273 / BP-1): rsmH (Q8DH87)
- Thermotoga maritima (strain ATCC 43589 / DSM 3109 / JCM 10099 / NBRC 100826 / MSB8): rsmH (Q9WZX6)
- Thermotoga neapolitana (strain ATCC 49049 / DSM 4359 / NBRC 107923 / NS-E): rsmH (B9KA96)
- Thermotoga petrophila (strain ATCC BAA-488 / DSM 13995 / JCM 10881 / RKU-1): rsmH (A5IIR1)
- Thermotoga sp. (strain RQ2): rsmH (B1LCF9)
- Thermus thermophilus (strain ATCC 27634 / DSM 579 / HB8): rsmH (Q5SJD8)
- Thermus thermophilus (strain ATCC BAA-163 / DSM 7039 / HB27): rsmH (P62476)
- Thioalkalivibrio sulfidiphilus (strain HL-EbGR7): rsmH (B8GMM1)
- Thiobacillus denitrificans (strain ATCC 25259 / T1): rsmH (Q3SMI1)
- Tolumonas auensis (strain DSM 9187 / NBRC 110442 / TA 4): rsmH (C4LA17)
- Tremblaya princeps: rsmH (Q8KTR3)
- Treponema denticola (strain ATCC 35405 / DSM 14222 / CIP 103919 / JCM 8153 / KCTC 15104): rsmH (P62477)
- Treponema pallidum (strain DSM 117211 / Nichols): rsmH (O83399)
- Treponema pallidum subsp. pallidum (strain SS14): rsmH (B2S2Y1)
- Trichlorobacter lovleyi (strain ATCC BAA-1151 / DSM 17278 / SZ) (Geobacter lovleyi): rsmH (B3E3Z0)
- Trichodesmium erythraeum (strain IMS101): rsmH (Q10VG1)
- Trichormus variabilis (strain ATCC 29413 / PCC 7937) (Anabaena variabilis): rsmH (Q3M882)
- Tropheryma whipplei (strain TW08/27) (Whipple's bacillus): rsmH (Q83HJ6)
- Tropheryma whipplei (strain Twist) (Whipple's bacillus): rsmH (Q83GN7)
- Ureaplasma parvum serovar 3 (strain ATCC 27815 / 27 / NCTC 11736): rsmH (B1AJ25)
- Ureaplasma parvum serovar 3 (strain ATCC 700970): rsmH (Q9PQA4)
- Ureaplasma urealyticum serovar 10 (strain ATCC 33699 / Western): rsmH (B5ZBN2)
- Variovorax paradoxus (strain S110): rsmH (C5CNE6)
- Verminephrobacter eiseniae (strain EF01-2): rsmH (A1WRK3)
- Vesicomyosocius okutanii subsp. Calyptogena okutanii (strain HA): rsmH (A5CX97)
- Vibrio atlanticus (strain LGP32) (Vibrio splendidus (strain Mel32)): rsmH (B7VIZ5)
- Vibrio campbellii (strain ATCC BAA-1116): rsmH (A7MWK7)
- Vibrio cholerae serotype O1 (strain ATCC 39315 / El Tor Inaba N16961): rsmH (Q9KPF9)
- Vibrio cholerae serotype O1 (strain M66-2): rsmH (C3LQV4)
- Vibrio parahaemolyticus serotype O3:K6 (strain RIMD 2210633): rsmH (Q9AJH1)
- Vibrio proteolyticus (Aeromonas proteolytica): rsmH (Q9AJG9)
- Vibrio vulnificus (strain CMCP6): rsmH (Q8DEK2)
- Vibrio vulnificus (strain YJ016): rsmH (Q7MNV9)
- Wigglesworthia glossinidia brevipalpis: rsmH (Q8D2Y8)
- Wolbachia pipientis subsp. Culex pipiens (strain wPip): rsmH (B3CMB5)
- Wolbachia pipientis wMel: rsmH (P62478)
- Wolbachia sp. subsp. Brugia malayi (strain TRS): rsmH (Q5GTH5)
- Wolbachia sp. subsp. Drosophila simulans (strain wRi): rsmH (C0R598)
- Wolinella succinogenes (strain ATCC 29543 / DSM 1740 / CCUG 13145 / JCM 31913 / LMG 7466 / NCTC 11488 / FDC 602W) (Vibrio succinogenes): rsmH (Q7MSS6)
- Xanthobacter versatilis: rsmH (A7IGF4)
- Xanthomonas campestris pv. campestris (strain 8004): rsmH (Q4UQW3)
- Xanthomonas campestris pv. campestris (strain ATCC 33913 / DSM 3586 / NCPPB 528 / LMG 568 / P 25): rsmH (Q8PCK7)
- Xanthomonas campestris pv. campestris (strain B100): rsmH (B0RVB2)
- Xanthomonas citri pv. citri (strain 306): rsmH (Q8PPB5)
- Xanthomonas euvesicatoria pv. vesicatoria (strain 85-10) (Xanthomonas campestris pv. vesicatoria): rsmH (Q3BXF9)
- Xanthomonas oryzae pv. oryzae (strain KACC10331 / KXO85): rsmH (Q5GW34)
- Xanthomonas oryzae pv. oryzae (strain MAFF 311018): rsmH (Q2NZB1)
- Xanthomonas oryzae pv. oryzae (strain PXO99A): rsmH (B2SNY6)
- Xylella fastidiosa (strain 9a5c): rsmH (Q9PF88)
- Xylella fastidiosa (strain M12): rsmH (B0U504)
- Xylella fastidiosa (strain M23): rsmH (B2I9C0)
- Xylella fastidiosa (strain Temecula1 / ATCC 700964): rsmH (Q87AF2)
- Yersinia enterocolitica serotype O:8 / biotype 1B (strain NCTC 13174 / 8081): rsmH (A1JJI5)
- Yersinia pestis: rsmH (Q8ZIF7)
- Yersinia pestis (strain Pestoides F): rsmH (A4TQ91)
- Yersinia pestis bv. Antiqua (strain Angola): rsmH (A9R132)
- Yersinia pestis bv. Antiqua (strain Antiqua): rsmH (Q1C206)
- Yersinia pestis bv. Antiqua (strain Nepal516): rsmH (Q1CMN5)
- Yersinia pseudotuberculosis serotype I (strain IP32953): rsmH (Q66EL3)
- Yersinia pseudotuberculosis serotype IB (strain PB1/+): rsmH (B2K4D8)
- Yersinia pseudotuberculosis serotype O:1b (strain IP 31758): rsmH (A7FM74)
- Yersinia pseudotuberculosis serotype O:3 (strain YPIII): rsmH (B1JK89)
- Zymomonas mobilis subsp. mobilis (strain ATCC 31821 / ZM4 / CP4): rsmH (Q9REQ9)

This is EC 2.1.1.199, 16S rRNA (cytosine(1402)-N(4))-methyltransferase.
Class: Transferases (EC 2.-.-.-) > Transferring one-carbon groups (EC 2.1.-.-) > Methyltransferases (EC 2.1.1.-)
Comments:
- RsmH catalyzes the N(4)-methylation of cytosine(1402) and RsmI (EC 2.1.1.198) catalyzes the 2'-O-methylation of cytosine(1402) in 16S rRNA.
- Both methylations are necessary for efficient translation initiation at the UUG and GUG codons. (part 2 of 2)
